Organism: Arabidopsis thaliana
Source: ATRM (Arabidopsis Transcriptional Regulatory Map)

Activated targets (2):
- HFR1 (AT1G02340), basic helix-loop-helix (bHLH) DNA-binding superfamily protein: PMID 16322556
- APRR9 (AT2G46790), pseudo-response regulator 9: PMID 16891401

Regulon: PIL1 regulon
Regulator gene: AT2G46970, phytochrome interacting factor 3-like 1
